Events in order:
1. Molecular initiating event: Deposition of Energy [molecular level]
2. Key event: Increase, Reactive oxygen species [cellular level]
3. Key event: Increase, Oxidative DNA damage [molecular level]
4. Key event: Increase, Follicular atresia [organ level]
5. Key event: Decrease, Oogenesis [organ level]
6. Adverse outcome: Reduction, Cumulative fecundity and spawning [individual level]
7. Adverse outcome: Decrease, Population growth rate [population level]

Causal links:
- Deposition of Energy leads to Increase, Reactive oxygen species (adjacent)
- Increase, Reactive oxygen species leads to Increase, Oxidative DNA damage (adjacent)
- Increase, Oxidative DNA damage leads to Increase, Follicular atresia (adjacent)
- Increase, Follicular atresia leads to Decrease, Oogenesis (adjacent)
- Decrease, Oogenesis leads to Reduction, Cumulative fecundity and spawning (adjacent)
- Reduction, Cumulative fecundity and spawning leads to Decrease, Population growth rate (adjacent)

Prototypical stressors: Gamma radiation; Ionizing Radiation

Name: Deposition of energy leading to population decline via DNA oxidation and follicular atresia
Adverse outcome pathway 299, AOP-Wiki. Short name: Energy deposition leading to population decline via DNA oxidation and follicular atresia

Evidence for chemical initiation (Deposition of Energy):
It is well documented that ionizing radiation( (eg. X-rays, gamma, photons, alpha, beta, neutrons, heavy ions) leads to energy deposition on the atoms and molecules of the substrate. Many studies, have demonstrated that the type of radiation and distance from source has an impact on the pattern of energy deposition (Alloni, et al. 2014). High linear energy transfer (LET) radiation has been associated with higher-energy deposits (Liamsuwan et al., 2014) that are more densely-packed and cause more complex effects within the particle track (Hada and Georgakilas, 2008; Okayasu, 2012ab; Lorat et al., 2015; Nikitaki et al., 2016) in comparison to low LET radiation. Parameters such as mean lineal energy, dose mean lineal energy, frequency mean specific energy and dose mean specific energy can impact track structure of the traversed energy into a medium (Friedland et al., 2017). The detection of energy deposition by ionizing radiation can be demonstrated with the use of fluorescent nuclear track detectors (FNTDs). FNTDs used in conjunction with fluorescent microscopy, are able to visualize radiation tracks produced by ionizing radiation (Niklas et al., 2013; Kodaira et al., 2015; Sawakuchi and Akselrod, 2016). In addition, these FNTD chips can quantify the LET of primary and secondary radiation tracks up to 0.47 keV/um (Sawakuchi and Akselrod, 2016). This co-visualization of the radiation tracks and the cell markers enable the mapping of the radiation trajectory to specific cellular compartments, and the identification of accrued damage (Niklas et al., 2013; Kodaira et al., 2015). There are no known chemical initiators or prototypes that can mimic the MIE.

Regulatory relevance (Reduction, Cumulative fecundity and spawning):
Cumulative fecundity is the most apical endpoint considered in the OECD 229 Fish Short Term Reproduction Assay. The OECD 229 assay serves as screening assay for endocrine disruption and associated reproductive impairment (OECD 2012). Fecundity is also an important apical endpoint in the Medaka Extended One Generation Reproduction Test (MEOGRT; OECD Test Guideline 240; OECD 2015).
A variety of fish life cycle tests also include cumulative fecundity as an endpoint (OECD 2008).

Regulatory relevance (Decrease, Population growth rate):
Maintenance of sustainable fish and wildlife populations (i.e., adequate to ensure long-term delivery of valued ecosystem services) is a widely accepted regulatory goal upon which risk assessments and risk management decisions are based.